Pathway: cellulose degradation
Organism: Aspergillus kawachii (strain NBRC 4308) (White koji mold) (Aspergillus awamori var. kawachi)

Class: Glycan metabolism

Member: Beta-glucosidase A, gene bglA, UniProt P87076, EC 3.2.1.21
  Hydrolysis of terminal, non-reducing beta-D-glucosyl residues with release of beta-D-glucose. PMID:10584016
  Location: Secreted
  Function: Beta-glucosidases are one of a number of cellulolytic enzymes involved in the degradation of cellulosic biomass. Catalyzes the last step releasing glucose from the inhibitory cellobiose.
  Evidence for the pathway: experimental (PMID:10584016)
